Dhcr7 (MGI:MGI:1298378)
GO-CAM causal activity model. Organism: Mus musculus.

Annotated activities:
- Dhcr7 has 7-dehydrocholesterol reductase activity [direct assay: PMID 11792727]
- Dhcr7 acts causally upstream of or within sterol biosynthetic process (occurs in lung) [mutant phenotype: PMID 15005800]
- Dhcr7 acts causally upstream of or within blood vessel development (occurs in venous system) [mutant phenotype: PMID 15005800]
- Dhcr7 acts causally upstream of or within blood vessel development (occurs in arterial system) [mutant phenotype: PMID 15005800]
- Dhcr7 acts causally upstream of or within lung development (results in development of lung) [mutant phenotype: PMID 15005800]
- Dhcr7 acts causally upstream of or within post-embryonic development [mutant phenotype: PMID 15005800]
- Dhcr7 acts causally upstream of or within regulation of cell population proliferation (occurs in lung) [mutant phenotype: PMID 15005800]
- Dhcr7 acts causally upstream of or within multicellular organism growth [mutant phenotype: PMID 15005800]
- Dhcr7 acts causally upstream of or within blood vessel development (occurs in lung) [mutant phenotype: PMID 15005800]
- Dhcr7 acts causally upstream of or within cell differentiation (occurs in lung; results in acquisition of features of epithelial cell of lung) [mutant phenotype: PMID 15005800]